Reaction: D-xylulose 5-phosphate [side 1] = D-xylulose 5-phosphate [side 2]
Mass and charge balanced. Transport between compartments.

The same reaction in each source database:
- ModelSEED: D-Xylulose5-phosphate [inside] = D-Xylulose5-phosphate [outside]

Names: TR_met1187_c_r; TR_met1187_c_v

Source identifiers: ModelSEED rxn32097, ModelSEED rxn32098
MetaNetX MNXR180102
